EC 1.17.2.2: lupanine 17-hydroxylase (cytochrome c)

Reaction catalysed:
- lupanine + 2 Fe(III)-[cytochrome c] + H2O = 17-hydroxylupanine + 2 Fe(II)-[cytochrome c] + 2 H(+)
Other names: lupanine dehydrogenase (cytochrome c)
Class: Oxidoreductases (EC 1.-.-.-) > Acting on CH or CH2 groups (EC 1.17.-.-) > With a cytochrome as acceptor (EC 1.17.2.-)
Rhea reactions: lupanine + 2 Fe(III)-[cytochrome c] + H2O = 17-hydroxylupanine + 2 Fe(II)-[cytochrome c] + 2 H(+) (RHEA:32643)
Cofactors recorded on its proteins: pyrroloquinoline quinone (1), heme c (1)

Swiss-Prot proteins (1 in 1 organisms):
- Pseudomonas sp: luh (Q934G0)
